Signed pathway graph from Reactome. Organism: Homo sapiens.

- KCC cotransporters activates or gives rise to (+) Chloride
- NKCC cotransporters activates or gives rise to (+) Na+
- SLC12A3 activates or gives rise to (+) Chloride
- Chloride activates or gives rise to (+) K+; Na+; Chloride
- K+ activates or gives rise to (+) K+; Chloride; Na+
- Na+ activates or gives rise to (+) K+; Na+; Chloride

Genes (1): SLC12A3

Pathway: Cation-coupled Chloride cotransporters